# F11R
Type: protein
Organism: Homo sapiens
Identifier: Q9Y624
Protein name: Junctional adhesion molecule A

Curated causal relations that act on it:
- PRKCA (Protein kinase C alpha type) acts, with unknown effect, on F11R by phosphorylation at Ser284 (KVIYSQPsARSEGEF), Thr92 (DRVTFLPtGITFKSV).
  Evidence (PMID 11027562; Homo sapiens, neutrophil, monocyte): We also demonstrated phosphorylation of ser 284, a putative pkc phosphorylation site, by immunoblotting with anti-phosphoserine-jam antibody in thrombin-stimulated platelets.
  Evidence (PMID 7646439; in vitro): Internal amino acid sequence analysis of the F11 antigen provided information concerning 68 amino acids and suggested two consensus phosphorylation sites for protein kinase C (PKC). The phosphorylation by PKC of the isolated F11 antigen was observed following stimulation by phorbol 12-myristate 13-acetate.